Pathway figure: PPI network of new predicted LUAD-related genes
Paper: Clinical Value and Prospective Pathway Signaling of MicroRNA-375 in Lung Adenocarcinoma: A Study Based on the Cancer Genome Atlas (TCGA), Gene Expression Omnibus (GEO) and Bioinformatics Analysis. Ting-qing Gan, et al. Med Sci Monit. 2017;23:2453-2464. PMC5448611, Figure 9
Text mining of the figure suggests these Homo sapiens genes: ADAMTSL3, CXCR2, SPN, RCC1, NEBL, ACTN2, CSTF2, XRCC2, TYMS, JAM2, BMPR2, PGR, ADAMTS1, SRL, TGFBR2, PRKCH, CD36, JDP2, ARAP2, THBS2, FLI1, FGF2, RHOJ, TIMP3, STARD13, EFEMP1, JUND, TNS3, ARHGAP24, CENPL, KLF4, PRICKLE2, EGR3, STX11, FZD4, CP, TUBB6, MKI67, TCF4, SLIT3, SLIT2, PAPSS2
